Receptor: ITGB6
Organism: Homo sapiens
Protein name: Integrin beta-6

Ligands in cell-cell communication lists:
- FN1 (Fibronectin): listed by CellTalkDB, ConnectomeDB2025, HPMR (via LIANA), LRdb, NicheNet v1, NicheNet v2, OmniPath ligrecextra, Ramilowski 2015, Raredon 2019, connectomeDB2020, iTALK; secreted ligand; literature supported; stimulation; Fibronectin; PMID 1532572, 9117344, 18480047, 24658351, 17158881, 17015452, 27033701, 1694173
- TGFB1 (Transforming growth factor beta-1 proprotein): listed by CellTalkDB, Cellinker (via LIANA), ConnectomeDB2025, LRdb, NicheNet v1, NicheNet v2, OmniPath ligrecextra, Qiao 2014, Ramilowski 2015, connectomeDB2020, iTALK; secreted ligand; literature supported; predicted; growth factor; PMID 10025398, 25383667, 28117447, 22278742, 12415008, 27033701, 25617764, 31955848, 31792290
- VTN (Vitronectin): listed by CellTalkDB, Cellinker (via LIANA), ConnectomeDB2025, LIANA consensus, LRdb, NicheNet v1, NicheNet v2, OmniPath ligrecextra, Ramilowski 2015, connectomeDB2020, iTALK; secreted ligand; literature supported; predicted; stimulation; PMID 8120056, 33526813
- FBN1 (Fibrillin-1): listed by CellTalkDB, ConnectomeDB2025, LIANA consensus, LRdb, NicheNet v2, OmniPath ligrecextra, Ramilowski 2015, iTALK; putative; PMID 32196115, 17158881
- TGFB3 (Transforming growth factor beta-3 proprotein): listed by CellTalkDB, ConnectomeDB2025, LIANA consensus, LRdb, NicheNet v1, NicheNet v2, OmniPath ligrecextra, Qiao 2014; predicted; PMID 11821050, 25383667, 31955848
- TNC (Tenascin): listed by CellTalkDB, ConnectomeDB2025, LRdb, NicheNet v1, NicheNet v2, OmniPath ligrecextra; stimulation; PMID 26055518, 8798654, 23958855
- DSPP (Dentin sialophosphoprotein): listed by ConnectomeDB2025, NicheNet v2, connectomeDB2020; secreted ligand; inferred from the human pair; PMID 27430624
- SPP1 (Osteopontin): listed by ConnectomeDB2025, NicheNet v2, Qiao 2014; PMID 16005200
- TNN (Tenascin-N): listed by NicheNet v2
- TNR (Tenascin-R): listed by NicheNet v2
- TNXB (Tenascin-X): listed by NicheNet v2